# The Cyclic oligonucleotide-based Antiphage Signaling System (CBASS) Family (TC 1.B.162)

Transporter Classification Database family. Class 1: Channels/Pores; subclass 1.B: β-Barrel Porins.

The Cyclic oligonucleotide-based Antiphage Signaling System (CBASS) Family Cyclic oligonucleotide-based antiphage signaling systems (CBASS) are encoded by antiviral defense operons that protect bacteria from phage replication. Duncan-Lowey et al. 2021 iendtified a widespread class of CBASS transmembrane (TM) effector proteins that respond to antiviral nucleotide signals and limit phage propagation through direct membrane disruption. Crystal structures of the Yersinia TM effector, Cap15, revealed a compact 8-stranded beta-barrel scaffold that forms a cyclic dinucleotide receptor domain that oligomerizes upon activation. They demonstrated that activated Cap15 relocalizes throughout the cell and specifically induces rupture of the inner membrane. Screening for active effectors, they identified the functions of distinct families of CBASS TM effectors and demonstrated that cell death via disruption of inner-membrane integrity is a common mechanism of defense. These results reveal the function of the most prominent class of effector protein in CBASS immunity and define disruption of the inner membrane as a widespread strategy of abortive infection in bacterial phage defense (Duncan-Lowey et al. 2021).